Caption: Representation of the major players in the ceramide metabolism pathways. Enzymes are in italics with the genes characterized as part of this study in bold: serine palmitoyltransferase, 3-ketodihydrosphingosine reductase, ceramide glucosyltransferase, and acid ceramidase. Enzymes involved in the de novo synthesis of ceramide are in purple. Those implicated in the enzymatic break-down of ceramide are in green and the enzymes responsible for ceramide’s catabolic generation are in blue. Genes that were discovered in the Crassostrea gigas transcriptome using bioinformatics have a superscript “Cg” in orange. The pathway is adapted from [,].
Paper: Characterization of genes involved in ceramide metabolism in the Pacific oyster (Crassostrea gigas). Emma Timmins-Schiffman, et al. BMC Res Notes. 2012;5:502-502. PMC3517309, F1
Pathway figure: Representation of the major players in the ceramide metabolism pathways
